# HSPH1
Organism: Homo sapiens
Identifier: Q92598
Protein name: Heat shock protein 105 kDa

Regulation collected from pathway and interaction resources:
CSNK2A1 (Casein kinase II subunit alpha) inhibits HSPH1 [HPRD, PhosphoPoint, PhosphoSite, SIGNOR, iPTMnet, phosphoELM; PMID 10772927, 12558502]
CSNK2A2 (Casein kinase II subunit alpha') inhibits HSPH1 [HPRD, PhosphoPoint, SIGNOR, iPTMnet; PMID 10772927, 12558502]
MAP3K1 (Mitogen-activated protein kinase kinase kinase 1) acts on HSPH1 [PhosphoPoint, SPIKE; PMID 14743216, 17145710]
FOS (Protein c-Fos) induces transcription of HSPH1 [PAZAR, TRRUST, DoRothEA confidence A; PMID 20188076]
Phosphorylation at Ser509 by CSNK2A2 [HPRD, KEA, SIGNOR; PMID 10772927, 12558502]; CSNK2A1 [HPRD, KEA, SIGNOR; PMID 10772927, 12558502]
Binding partners, no direction known: ADD1 [HPRD, SPIKE; PMID 14733918, 16189514]; CFL1 [HPRD, Lit-BM-17, SPIKE; PMID 14733918, 16713569]; CHD3 [HPRD, SPIKE; PMID 16169070]; HSPA8 [HINT, HPRD, SPIKE; PMID 29568061, 35271311, 9675148, 16189514]; TUBA4A [HPRD, SPIKE; PMID 12749852, 16189514]; UBA1 [HPRD, SPIKE; PMID 14733918, 16713569]

Intercellular roles and location: ecm, extracellular, intracellular